Organism: Homo sapiens
Source: iPTMnet

Substrates (phosphorylation sites) (1):
- APP (amyloid beta precursor protein): T743 (SIGNOR); PMID 15178331

Enzyme: CDK5RAP2 (CDK5 regulatory subunit associated protein 2)
